Binding to ACE2 leads to Downregulation, ACE2
Key event relationship 2312, AOP-Wiki
Upstream event: Binding to ACE2
Downstream event: Downregulation, ACE2

Part of:
- Binding of viral S-glycoprotein to ACE2 receptor leading to dysgeusia (AOP 381)
- Viral spike protein interaction with ACE2 leads to microvascular dysfunction, via ACE2 dysregulation (AOP 385)

Description:
The current KER relates to evidence for downregulation of the ACE2 following the binding of the viral spike S protein of SARS-COV (1 or 2).
According to the evidence (mostly from the study of SARS-CoV-1 in the years preceding the SARS-CoV-2 emergence and the COVID-19 pandemic) the infection of cells by SARS-CoV leads to downregulation of ACE2, either:
- in the form of shedding of the ACE2 (which has other repercussions from a RAAS point of view)
- internalization / endocytosis of the ACE2
- downregulation of mRNA / protein expression.
The literature focusing on SARS-CoV-2 is quite scarce, especially in relation to animal work (only 5 studies have been identified) up to November 2021.

Weight of evidence:
Evidence for SARS-Cov-2 leading to increased ACE2 shedding
- Lambert et al. 2005 (J Biol Chem)  SARS-CoV-1 (https://www.ncbi.nlm.nih.gov/pubmed/15983030)
In vitro and in vivo (mice)
- Haga et al. 2008 (PNAS)  SARS-CoV-1
(https://pubmed.ncbi.nlm.nih.gov/18490652/)
In vitro
- Jia et al. 2009 (Am J Physiol Lung Cell Mol Physiol) -> SARS-CoV-1 (https://pubmed.ncbi.nlm.nih.gov/19411314/)
In vitro
- Glowacka et al. 2010 (J Virol)  SARS-CoV-1
(https://pubmed.ncbi.nlm.nih.gov/19864379/)
In vitro
Focus: lung
- Heurich et al. 2014 (J Virol)  SARS-CoV-1
(https://pubmed.ncbi.nlm.nih.gov/24227843/)
In vitro
- Healy & Lilic 2021 (Biochem Biophys Res Commun)  SARS-CoV-2 (https://www.ncbi.nlm.nih.gov/pmc/articles/PMC8364680/)
In silico model
---
Evidence for SARS-CoV-2 leading to ACE2 downregulation
- Kuba et al. 2005 (Nat Med)  SARS-CoV-1
(https://www.nature.com/articles/nm1267)
In vitro and in vivo (mice)
Focus: lung
- Oudit et al. 2009 (Eur J Clin Invest)  SARS-CoV-1 (https://www.ncbi.nlm.nih.gov/pmc/articles/PMC7163766/#b12)
In vivo (mice) and human autopsy samples
Focus: heart
- Glowacka et al. 2010 (J Virol)  SARS-CoV-1
(https://pubmed.ncbi.nlm.nih.gov/19864379/)
In vitro
- Guzzi et al. 2020 (J Clin Med)  SARS-CoV-2
(https://www.ncbi.nlm.nih.gov/pmc/articles/PMC7230814/)
In silico / bioinformatics – transcriptomics data
Focus: lung
- Patra et al. 2020 (Plos Pathog)  SARS-CoV-2
https://www.ncbi.nlm.nih.gov/pmc/articles/PMC7746263/
In vitro
Focus: lung
- Winkler et al, 2020 (Nat Immunol)  SARS-CoV-2
https://www.nature.com/articles/s41590-020-0778-2.pdf
In vivo (mice) and in vitro
Focus: lung
*unsure if it is shedding or downregulation
- Sui et al. 2021 (Front in Immunol)  SARS-CoV-2
(https://www.frontiersin.org/articles/10.3389/fimmu.2021.658428/full)
In vivo (macaque) and in vitro
Focus: lung
- Lei et al. 2021 (Circulation Res)  SARS-CoV-2 (https://www.ahajournals.org/doi/10.1161/CIRCRESAHA.121.318902)
In vivo (Syrian hamster) and in vitro
Focus: lung (endothelium)
- Garcia-Ayllon et al. 2021 (FASEB)  SARS-CoV-2 (https://faseb.onlinelibrary.wiley.com/doi/10.1096/fj.202100051R)
In vivo (mice) and human samples (various)
Focus: heart
---
Evidence for SARS-CoV-2 leading to ACE2 internalization / endocytosis
- Wang et al. 2008 (Virus Res)  SARS-CoV-1
(https://www.ncbi.nlm.nih.gov/pmc/articles/PMC7114441/)
In vitro
- Karthika et al. 2021 (Cells)  SARS-CoV-1 & SARS-CoV-2 (https://www.ncbi.nlm.nih.gov/pmc/articles/PMC8304749/)
In vitro
- Raghavan et al. 2021 (Front Cardiovasc Med)  SARS-CoV-2
https://www.ncbi.nlm.nih.gov/pmc/articles/PMC8225996/
In vivo (mice) and in vitro
Focus: endothelium